MNXR104214: N-acetylglucosamine-6-sulfatase, lysosomal

Reaction: Keratan sulfate I, degradation product 19 + sulfate = Keratan sulfate I, degradation product 18 + H2O
Not balanced or not checked.
Compounds:
- Keratan sulfate I, degradation product 19 (MNXM11984; biggM:ksi_deg19)
- sulfate (MNXM58; chebi:16189), O4S, charge -2, SMILES O=S(=O)([O-])[O-]
- Keratan sulfate I, degradation product 18 (MNXM8790; biggM:ksi_deg18)
- H2O (WATER; mnx:WATER), H2O, charge 0, SMILES [H]O[H]

The same reaction in each source database:
- BiGG S6TASE15ly (N-acetylglucosamine-6-sulfatase, lysosomal): H+ + Keratan sulfate I, degradation product 19 + Sulfate = H2O H2O + Keratan sulfate I, degradation product 18
